Dimethachlor: biotransformation pathway (enviPath, EAWAG-SOIL)

Under aerobic conditions degradation of dimethachlor proceeds via three different routes. The relative importance of the routes depends on the microbial activity and the physico-chemical properties of the soils, and on the incubation conditions such as temperature and soil humidity. On route “A” the methoxy-ethyl side chain is degraded to produce CGA 39026 followed by dealkylation under formation of CGA 16942. Subsequent dechlorination can result in the postulated CGA 37734. The oxidative degradation steps of the methoxy-ethyl side chain in CGA 39026, leading to CGA 103699 are in common with the degradation of CGA 39981 via route “B”. Laboratory soil degradation studies indicate that route “A” is quantitatively less pronounced than the other aerobic paths. Degradation route “B” involves the dechlorination and subsequent hydroxylation of the acetyl side chain yielding CGA 39981, which is oxidised to CGA 103699 and then dealkylated to CGA 37734, or oxidised to a major acid metabolite, CGA 50266. Degradation of the metabolite CGA 103699 (from routes “A” and “B”) occurs by successive oxidation leading to the bi-acid CGA 102935, which is supposed either to de-alkylate or to deacetylate or to enter the non-extractable fraction. Formation of the oxalamic acid CGA 50266 via route “B” as oxidation product of CGA 39981 is prominent in all soils. Degradation of the metabolite CGA 50266 leads to high amounts of non-extractable residues and CO2. A further oxidation product of CGA 39981 is SYN 530561 oxidised at the methyl-side chain to a carboxyl acid that is subsequently metabolised to form non-extractable residues and CO2. The secondary amine CGA 37734 is subject to further oxidation or becomes fixed to the soil matrix. Its degradation to the primary amine (substituted aniline) has never been observed; instead, relatively high amounts of bound residues and CO2 are formed which represent the ultimate metabolisation steps in soil. A glutathione pathway (route “C”) is postulated as a very important degradation process, which leads to the formation of sulphur containing metabolites. This glutathione path seems to be a very efficient mode of detoxification and is strongly pronounced in microbially active soils. Presumably via conjugation to glutathione and subsequent cleavage reactions the chlorine of the parent molecule is replaced by sulphur thus leading to the sulfonic acid derivative CGA 354742, which besides CGA 50266 is the most prominent soil metabolite of dimethachlor. The glutathione pathway was also observed in plant and in animal metabolism studies where intermediate metabolites of this pathway have been identified. CGA 354742 can be further oxidised at the isopropyl moiety to form the bi-acid CGA 373464, which can be further hydrolysed to CGA 103699 and/or oxidised to form the bi-acid CGA 102935. Microbially mediated dealkylation/desulfonation/hydrolysis of CGA 373464 via CGA 369873 can also result ultimately in CGA 37734, bound residues and CO2. A second glutathion path via SYN 528702 leads either via CGA 103699 to route “B” or via dealkylation to CGA 37734. Under anaerobic conditions the degradation process stops at the stage of CGA 42443 as the main degradation product, formed of dimethachlor by simple reductive dechlorination. When CGA 42443 is exposed to aerobic conditions, it is readily degraded by oxidation to form CGA 50266 via CGA 39981 as shown above with route “B”. Under sterile conditions no significant degradation of dimethachlor occurs. Abiotic processes, such as photolysis or hydrolysis on soil surfaces do not significantly contribute to the soil degradation of dimethachlor. The formation of bound residues is the major dissipation pathway. Up to about 50 to 60 % of the applied radioactivity are bound to soil within a period of 2-4 months. As shown by organic matter fractionation the majority of the residues are either bound to the insoluble humin fraction or can also be found in the fulvic acid fraction. Bound residues can also represent an important pool for 14CO2 release as indicated by the decrease in both bound and extractable residues towards the end of the study period and the simultaneous increase in 14CO2 at equivalent amounts. Lower amounts of the applied radioactivity were bound to sterile soils where the degradation rate was significantly lowered. However, dimethachlor was found to be degraded even under these conditions. Under laboratory conditions, mineralisation rates between 10 and 42 % of the applied radioactivity were observed during study periods of up to approximately 3 to 6 months. The extent of mineralisation in the field is not known due to the fundamental problems of sampling volatiles under these conditions, although it can be assumed at least to be equivalent or even higher in view of a higher bioactivity of field soils in general.